Reaction: 2 citrate (MNXM1107752) + Fe(2+) (MNXM1370983) + Flavodoxin semi oxidized (MNXM145809) = Fe(III)dicitrate (MNXM1107801) + Flavodoxin reduced (MNXM6271)
Not balanced or not checked.
Compounds:
- citrate (MNXM1107752; chebi:16947), C6H5O7, charge -3, SMILES O=C([O-])CC(O)(CC(=O)[O-])C(=O)[O-]
- Fe(2+) (MNXM1370983; chebi:29033), Fe, charge 2, SMILES [Fe+2]
- Flavodoxin semi oxidized (MNXM145809; biggM:flxso)
- Fe(III)dicitrate (MNXM1107801; biggM:fe3dcit), C12H22FeO14, charge 0, SMILES OC1CC2(O)CC(O)O[Fe]34(O1)(OC(O)CC(O)(CC(O)O3)C(O)O4)OC2O
- Flavodoxin reduced (MNXM6271; biggM:flxr)

The same reaction in each source database:
- BiGG: 2 Citrate + Fe2+ mitochondria + Flavodoxin semi oxidized = Flavodoxin reduced + Fe(III)dicitrate

Names: Ferric dicitrate reductase flxr

Source identifiers: BiGG FE3DCITR4
MetaNetX MNXR157439
